# The Sorting Nexins of the ESCRT Complexes (SN-ESCRT)
Organism: Homo sapiens
Source: TCDB, family

Members (31):
ARHGAP33, KIF16B, LZTS1, SNX1, SNX10, SNX11, SNX12, SNX13, SNX14, SNX15, SNX16, SNX17, SNX18, SNX19, SNX2, SNX20, SNX21, SNX22, SNX24, SNX25, SNX27, SNX29, SNX3, SNX30, SNX32, SNX33, SNX4, SNX5, SNX6, SNX7, SNX8